# CEBPB (CCAAT enhancer binding protein beta) (part 1 of 2)

Organism: Homo sapiens
Source: CollecTRI2
Regulator class: DNA-binding transcription factor
Content: signed links from curated resources and from text mining of abstracts (ExTRI2); counts in brackets are statements of an increase or a decrease

Activated targets (522):
- ABCB1: ExTRI2, TRRUST, TFactS, SIGNOR, DoRothEA_A (26 up, 0 down); PMID 15044620, 9040943, 7961962, 9019155, 16206189, 30322842, 9712708, 29563873 and 2 more
- ABCC1: ExTRI2; PMID 35953814
- ABCC2: ExTRI2, NTNU Curated; PMID 10573531, 17639045
- ACE2: ExTRI2 (2 up, 0 down); PMID 29266779
- ACOD1: ExTRI2; PMID 37793345
- ACTA1: ExTRI2 (3 up, 0 down); PMID 33663392, 34253163
- ACTA2: ExTRI2, NTNU Curated (5 up, 2 down); PMID 15383601, 37331168
- ADAMTS1: ExTRI2 (4 up, 0 down); PMID 26217013
- ADAMTS5: ExTRI2, NTNU Curated (4 up, 0 down); PMID 21917825
- ADGRB1: ExTRI2; PMID 31582835
- ADH1A: TFactS; PMID 1620113
- ADH1B: TFactS; PMID 1620113
- ADH1C (alcohol dehydrogenase 1C (class I), gamma polypeptide): ExTRI2, TFactS (2 up, 0 down); PMID 1620113, 7646058, 15123720
- ADIPOQ: ExTRI2, NTNU Curated (9 up, 0 down); PMID 15919796, 15850785, 29209111, 15367685, 15711576, 35626740
- ADM (adrenomedullin): TRRUST, SIGNOR, GEREDB, DoRothEA_A (4 up, 0 down); PMID 9480831, 12630823
- ADORA2A (adenosine A2a receptor): ExTRI2; PMID 36456564
- AFP: ExTRI2, TFactS, GEREDB, NTNU Curated (8 up, 2 down); PMID 7518671, 1377818, 7549116, 26773721, 36766839, 15924879, 16904665
- AHCY: ExTRI2; PMID 23439872
- AHSG: ExTRI2 (2 up, 0 down); PMID 16595698, 14530444
- AIM2: ExTRI2 (2 up, 0 down); PMID 37602503
- AKR1A1 (aldo-keto reductase family 1 member A1): ExTRI2 (2 up, 0 down); PMID 11414683, 12454009
- AKT1: ExTRI2; PMID 19164449
- ALB: ExTRI2, TRRUST, TFactS, NTNU Curated, DoRothEA_A (10 up, 11 down); PMID 10542249, 8703043, 11726507, 15758650, 1718780, 8993030, 1840554, 8997490 and 9 more
- ALDH1A1: ExTRI2, GEREDB (8 up, 1 down); PMID 18992716, 10995752, 28148901, 24043631, 25523142, 28420235, 34897678, 29752431
- ALDH1A3: ExTRI2 (2 up, 0 down); PMID 25868979
- ALKBH5: ExTRI2; PMID 31983283
- AMACR: ExTRI2; PMID 15755877
- ANGPTL8: ExTRI2; PMID 32154742
- ANP32A: ExTRI2 (2 up, 0 down); PMID 35659510, 28472990
- ANXA1: ExTRI2; PMID 9563852
- APCS: ExTRI2, GEREDB (2 up, 0 down); PMID 10880233, 17464987
- APOB: ExTRI2 (4 up, 1 down); PMID 25875015, 11244563, 22955269
- APOE: ExTRI2 (5 up, 0 down); PMID 33339957
- APP: ExTRI2 (2 up, 0 down); PMID 35393391, 33339957
- AQP9: ExTRI2 (2 up, 0 down); PMID 35590355
- ARG1: ExTRI2, GEREDB, NTNU Curated (24 up, 0 down); PMID 9013624, 19805133, 8612622, 15665733, 37291976, 22865229, 36301341, 31132458 and 12 more
- ARL2BP (ARF like GTPase 2 binding protein): ExTRI2; PMID 22350759
- ASNS: ExTRI2, HTRI, TRRUST, NTNU Curated, DoRothEA_A (2 up, 2 down); PMID 18840095, 15385533, 34065488, 21777709
- ATF3: ExTRI2, NTNU Curated (4 up, 0 down); PMID 16989641, 16326703, 21777709, 17042743
- ATG4B: ExTRI2; PMID 23754749
- ATP1B1: ExTRI2; PMID 23534996
- ATRNL1: ExTRI2; PMID 38158696
- AXL: ExTRI2 (2 up, 0 down); PMID 6552317
- BAG1: ExTRI2; PMID 28892778
- BAK1: ExTRI2; PMID 30389788
- BANP: ExTRI2; PMID 20529561
- BCL2: ExTRI2, GEREDB, NTNU Curated (5 up, 3 down); PMID 12970736, 17043638, 19717648, 28315329, 18439838, 24607812, 20479126, 16832342
- BCL2A1: ExTRI2, GEREDB (3 up, 0 down); PMID 18512730, 19489038, 12665576, 23741337
- BCL2L1: ExTRI2, HTRI, TRRUST, GEREDB, DoRothEA_A; PMID 19043455
- BDNF: ExTRI2 (5 up, 4 down); PMID 36578534, 27918277, 32911010, 15898104, 25209292, 18040799, 12358730
- BGLAP (bone gamma-carboxyglutamate protein): ExTRI2, NTNU Curated (11 up, 0 down); PMID 11668178, 16720721, 16772287, 18843047, 15051496, 16880521, 23606745, 19218285
- BPI: ExTRI2 (3 up, 0 down); PMID 16684888, 27338589, 27929030
- BRCA1: ExTRI2; PMID 33966038
- BRIP1: ExTRI2; PMID 33966038
- BSG: ExTRI2 (2 up, 0 down); PMID 28581487
- BTG2: ExTRI2, NTNU Curated (2 up, 0 down); PMID 21292824
- BZW1: ExTRI2 (3 up, 0 down); PMID 37828427
- C3: ExTRI2, SIGNOR, GEREDB, NTNU Curated (5 up, 0 down); PMID 25617152, 10594926, 18247123, 21308746, 22171262, 27769255
- CA6: ExTRI2 (2 up, 0 down); PMID 9858573
- CALCA: ExTRI2; PMID 19261615
- CASP1: ExTRI2; PMID 33715208
- CBX5: ExTRI2 (2 up, 0 down); PMID 34274429
- CCL2: ExTRI2, CytReg, GEREDB, NTNU Curated (18 up, 1 down); PMID 18649942, 19026986, 17180354, 12145301, 20730378, 20019816, 17390372, 27716259 and 4 more
- CCL20: ExTRI2, CytReg (9 up, 0 down); PMID 22911498, 35916017, 26631268, 31395078
- CCL3: ExTRI2, TFactS, CytReg, GEREDB (8 up, 5 down); PMID 20702408, 24038085, 19109189, 9885903, 23233369, 25264740, 12218153, 22732594
- CCL5: ExTRI2, TFactS, CytReg, GEREDB (16 up, 3 down); PMID 11413310, 12388374, 11937564, 16239564, 29998198, 27639593, 19353522, 15507597 and 5 more
- CCL7 (C-C motif chemokine ligand 7): ExTRI2; PMID 37524875
- CCN1: NTNU Curated; PMID 21292824
- CCN2: ExTRI2 (7 up, 0 down); PMID 33260349, 28646679
- CCNB2: ExTRI2, NTNU Curated; PMID 20501671
- CCND1 (cyclin D1): ExTRI2, GEREDB, NTNU Curated (2 up, 1 down); PMID 12810706, 11162569, 22242598, 27716259, 11573208, 33947580, 18413814, 24607812
- CCND3: ExTRI2; PMID 14730697
- CCNE1: ExTRI2, GEREDB (1 up, 1 down); PMID 16120603, 11162569, 19407981, 21558273
- CCNG1: ExTRI2 (2 up, 0 down); PMID 29458145
- CCR5: ExTRI2 (3 up, 0 down); PMID 11466389
- CCR7: ExTRI2; PMID 19545899
- CD14 (CD14 molecule): ExTRI2, NTNU Curated (6 up, 0 down); PMID 22293124, 9885903, 16046262, 25448741
- CD1D: ExTRI2; PMID 19592659, 9601940, 15100293
- CD274: ExTRI2 (4 up, 0 down); PMID 34837101, 35373505, 28581487
- CD36: ExTRI2, GEREDB (4 up, 0 down); PMID 18263877
- CDC25C: ExTRI2, NTNU Curated (3 up, 0 down); PMID 22722334, 20501671, 36766839
- CDC45 (cell division cycle 45): ExTRI2, NTNU Curated (2 up, 0 down); PMID 22722334, 36766839
- CDH3: ExTRI2, GEREDB (5 up, 0 down); PMID 20385540, 23405208
- CDK1: ExTRI2; PMID 10567581
- CDKN1A: ExTRI2, TRRUST, DoRothEA_A (15 up, 1 down); PMID 15041706, 21353395, 26596832, 10982390, 33947580, 9374525, 9359698, 20501671 and 4 more
- CDKN1B: ExTRI2 (2 up, 1 down); PMID 17989362, 19940121, 20501671
- CDKN1C: ExTRI2, NTNU Curated (2 up, 0 down); PMID 19229324, 21302301
- CDKN2A (cyclin dependent kinase inhibitor 2A): ExTRI2, GEREDB (3 up, 1 down); PMID 18636078, 31546150, 37915474, 16107878
- CDKN2B: ExTRI2 (2 up, 0 down); PMID 16959612, 36343842, 26868379
- CDKN2B-AS1: ExTRI2 (2 up, 0 down); PMID 31653960
- CEBPA: ExTRI2, TFactS, NTNU Curated (85 up, 8 down); PMID 19663997, 19581927, 20179325, 24216764, 15110775, 17646392, 9990015, 10603305 and 73 more
- CEBPB: NTNU Curated (6 up, 0 down); PMID 21982742, 10542314
- CEBPE: ExTRI2, GEREDB (3 up, 1 down); PMID 11929766, 33901013, 33144337
- CEBPG: ExTRI2, NTNU Curated (2 up, 0 down); PMID 15110775, 12509401, 7629124
- CEMIP: ExTRI2; PMID 28760550
- CFD: ExTRI2; PMID 9421462
- CFTR: ExTRI2 (2 up, 0 down); PMID 23560079, 32095812
- CHIT1: ExTRI2; PMID 17540774
- CHKA: ExTRI2; PMID 24440820
- CLDN4: ExTRI2; PMID 30808546
- CLEC4E: ExTRI2 (4 up, 0 down); PMID 10528209, 25156364
- CLEC5A: ExTRI2; PMID 31364785
- CLEC7A: ExTRI2; PMID 36503542
- CLTA: ExTRI2; PMID 35273614
- CLTC: ExTRI2; PMID 35273614
- COL11A1: ExTRI2 (2 up, 0 down); PMID 30975980, 26087191
- COP1: ExTRI2; PMID 37980295
- COPS5: ExTRI2, NTNU Curated, Pavlidis2021; PMID 21689417
- CORO1A (coronin 1A): ExTRI2 (2 up, 0 down); PMID 19229324
- CP: ExTRI2; PMID 20727382
- CPEB1: ExTRI2; PMID 33892791
- CPS1: ExTRI2, NTNU Curated (2 up, 1 down); PMID 9774647, 26075008
- CPT1A: ExTRI2 (5 up, 0 down); PMID 21586575, 30605728, 30945396, 25748669, 18467525
- CRH: ExTRI2; PMID 9406848
- CRP: ExTRI2, HTRI, TRRUST, NTNU Curated, DoRothEA_A (39 up, 0 down); PMID 18684932, 12667216, 23361365, 17335903, 22750226, 23955082, 17652082, 14522018 and 11 more
- CSF1R: ExTRI2, GEREDB, NTNU Curated (8 up, 1 down); PMID 11866474, 12468538, 28807982, 28273455, 9593684
- CSF2: ExTRI2, NTNU Curated (3 up, 0 down); PMID 21455770, 9244806, 7530764, 33582555, 29805099
- CSF3: ExTRI2, CytReg (20 up, 0 down); PMID 7513199, 21455770, 26114754, 7530603, 23246159, 9244806, 7530764, 1380488 and 13 more
- CSF3R: ExTRI2, TRRUST, GEREDB, DoRothEA_A (4 up, 0 down); PMID 10453008, 20659895
- CSH2 (chorionic somatomammotropin hormone 2): ExTRI2, HTRI, TRRUST, DoRothEA_A; PMID 10855690, 7818522, 29763375, 21737519
- CSRP1 (cysteine and glycine rich protein 1): TRRUST, TFactS, SIGNOR, DoRothEA_A (4 up, 0 down); PMID 14522018
- CST8: ExTRI2 (2 up, 0 down); PMID 11673262, 12479114
- CTF1: ExTRI2; PMID 14555790, 10860769
- CXADR (CXADR cell adhesion molecule): ExTRI2; PMID 23955085
- CXCL1: ExTRI2; PMID 19353522, 37717172
- CXCL12: ExTRI2, CytReg, GEREDB, NTNU Curated (7 up, 0 down); PMID 25453873, 17656649, 29350863, 19962993, 26002466
- CXCL3: ExTRI2 (4 up, 1 down); PMID 11259370, 29749505, 22634316, 22732594
- CXCL8: ExTRI2, HTRI, TRRUST, TFactS, CytReg, GEREDB, DoRothEA_A (124 up, 4 down); PMID 16818736, 15085176, 15688424, 11120852, 12707271, 8999951, 12748173, 17471497 and 85 more
- CXCL9 (C-X-C motif chemokine ligand 9): ExTRI2 (4 up, 0 down); PMID 22586042
- CXCR2: ExTRI2; PMID 18555777, 26110898
- CXCR4: ExTRI2, NTNU Curated (3 up, 0 down); PMID 23966000
- CYBB: ExTRI2; PMID 28302135
- CYP24A1: ExTRI2 (5 up, 0 down); PMID 15601867, 22179019, 20564225, 25324546, 18083936, 12520521
- CYP27B1: ExTRI2, GEREDB (4 up, 0 down); PMID 20560977, 19261615
- CYP2D6: ExTRI2; PMID 8289814, 9121452
- CYP2E1 (cytochrome P450 family 2 subfamily E member 1): ExTRI2; PMID 7710685
- CYP3A4: ExTRI2, HTRI, NTNU Curated (4 up, 2 down); PMID 15778453, 22648626, 9794504, 17305497, 37958656
- DAPK1: ExTRI2, TRRUST, GEREDB (12 up, 0 down); PMID 19521987, 22699507, 18250155, 22874566, 25135476, 27590344, 24217921
- DDIT3: ExTRI2, TRRUST, NTNU Curated (12 up, 1 down); PMID 16757577, 8051100, 8662954, 10085237, 36401257, 23251594, 31686316, 25868979 and 1 more
- DDIT4: ExTRI2, GEREDB, NTNU Curated (5 up, 4 down); PMID 19439225, 23741337, 26968249
- DDR2: ExTRI2 (2 up, 0 down); PMID 20564243
- DEFB1: ExTRI2 (2 up, 0 down); PMID 12956940
- DIO2: ExTRI2 (2 up, 0 down); PMID 22689263, 21068073
- DKK1: ExTRI2 (2 up, 0 down); PMID 31963554
- DLX3: ExTRI2; PMID 14670999
- DNM1L: ExTRI2; PMID 32276639
- DSC2: GEREDB; PMID 15030314
- DSC3: ExTRI2; PMID 15030314
- DUSP1: ExTRI2, HTRI, NTNU Curated (6 up, 0 down); PMID 18682532, 18761321, 9727068
- DUSP6: ExTRI2 (2 up, 2 down); PMID 34792688, 36335128
- E2F2: ExTRI2; PMID 36766839
- EBF1: TFactS; PMID 17060461
- EDIL3: ExTRI2 (3 up, 1 down); PMID 26374165, 32603314, 31980574
- EDN1: ExTRI2 (6 up, 0 down); PMID 36942826, 30680681, 24376792
- EDNRB: ExTRI2, GEREDB (2 up, 0 down); PMID 11457849, 24265756
- EGR1 (early growth response 1): ExTRI2 (4 up, 0 down); PMID 25156364, 9727068, 17254333, 16563127
- EHMT2: ExTRI2; PMID 23512806
- ELANE: ExTRI2; PMID 8756629, 12949251
- ELF3: ExTRI2; PMID 35792833
- EPAS1: ExTRI2 (2 up, 0 down); PMID 25193384, 22095691
- EPHX2: ExTRI2 (2 up, 0 down); PMID 36669577
- ERP29: ExTRI2; PMID 36936785
- F7: ExTRI2, NTNU Curated (2 up, 1 down); PMID 17675296
- FABP1: ExTRI2 (2 up, 0 down); PMID 16321657, 12646418
- FABP4: ExTRI2, NTNU Curated (2 up, 0 down); PMID 17646392, 23620165
- FAM3A: ExTRI2; PMID 27688071
- FANCC: ExTRI2 (4 up, 0 down); PMID 29382715
- FAP: ExTRI2; PMID 36825204
- FASLG: ExTRI2, HTRI, TRRUST, TFactS, DoRothEA_A; PMID 12496392, 27790710
- FASN: ExTRI2 (2 up, 0 down); PMID 27072340, 17192478
- FBXO32: ExTRI2 (12 up, 1 down); PMID 21381078, 27122162, 21847090, 23046544, 30705122, 26136189
- FCER2: ExTRI2; PMID 9796920
- FGB: ExTRI2 (3 up, 0 down); PMID 1718780, 11418615, 1382074, 37649603
- FGFBP1: ExTRI2, GEREDB; PMID 12670924
- FGFR2 (fibroblast growth factor receptor 2): ExTRI2, GEREDB (3 up, 0 down); PMID 18462018, 19497954
- FKBP5: ExTRI2; PMID 30016502
- FLNA: ExTRI2 (2 up, 0 down); PMID 30305575
- FMO3: ExTRI2, HTRI, NTNU Curated (1 up, 1 down); PMID 18555208
- FOS: ExTRI2, TFactS, NTNU Curated, DoRothEA_A (16 up, 2 down); PMID 12773552, 15860545, 18180320, 21292824, 10531366, 9032301, 17110376, 17129742 and 5 more
- FOSB: ExTRI2 (3 up, 0 down); PMID 32477007, 27590852
- FOXA1: ExTRI2, NTNU Curated (3 up, 0 down); PMID 21167261
- FOXA2: ExTRI2; PMID 19415718
- FOXA3: ExTRI2; PMID 19415718
- FOXF1: ExTRI2 (2 up, 0 down); PMID 16144835, 23943206
- FOXP3: ExTRI2; PMID 30348891
- FURIN: ExTRI2, TRRUST, DoRothEA_A (4 up, 0 down); PMID 8132667, 28947961
- G0S2: ExTRI2 (3 up, 0 down); PMID 29209111, 23741337
- GABARAPL1: ExTRI2; PMID 31225455
- GADD45A (growth arrest and DNA damage inducible alpha): ExTRI2, GEREDB (4 up, 0 down); PMID 16418324, 26596832, 31953319
- GADD45B: ExTRI2 (2 up, 0 down); PMID 26896926
- GAP43: ExTRI2 (2 up, 0 down); PMID 21769916, 15936952
- GATA3 (GATA binding protein 3): ExTRI2; PMID 37303939
- GCH1 (GTP cyclohydrolase 1): ExTRI2 (2 up, 0 down); PMID 17394555, 10681588
- GDF15: ExTRI2, TRRUST, SIGNOR (12 up, 3 down); PMID 24086573, 31314588, 20110283, 21852088, 34117368, 35290443
- GINS1: ExTRI2, NTNU Curated; PMID 22722334
- GLS: ExTRI2; PMID 36719700
- GNAI2 (G protein subunit alpha i2): NTNU Curated; PMID 24580717
- GNLY: ExTRI2, TRRUST, GEREDB, NTNU Curated (3 up, 2 down); PMID 12460196, 15606802
- GNRH2: ExTRI2 (3 up, 0 down); PMID 18599546, 19608641
- GNRHR: ExTRI2; PMID 27268078
- GOT1 (glutamic-oxaloacetic transaminase 1): ExTRI2, SIGNOR (3 up, 0 down); PMID 8454627
- GOT2: ExTRI2; PMID 11279134
- GPR84 (G protein-coupled receptor 84): ExTRI2; PMID 37105980
- GRN: ExTRI2 (2 up, 0 down); PMID 26879559, 22068162
- GSTA2 (glutathione S-transferase alpha 2): ExTRI2, NTNU Curated (4 up, 1 down); PMID 19255944, 12663507, 16246908, 15150131
- GSTK1: ExTRI2; PMID 15150131
- GSTP1: ExTRI2, NTNU Curated (5 up, 2 down); PMID 8537397, 32526700
- HAMP: ExTRI2, GEREDB (3 up, 0 down); PMID 19652026
- HAND2: ExTRI2; PMID 28657144
- HAS2: ExTRI2 (4 up, 0 down); PMID 33777961, 24607812
- HCAR1: ExTRI2; PMID 29209111
- HCAR2: ExTRI2; PMID 29209111
- HDAC3: ExTRI2 (2 up, 0 down); PMID 34973135
- HDC: ExTRI2, GEREDB (3 up, 0 down); PMID 19103154
- HGS: ExTRI2; PMID 9727068
- HIF1A: ExTRI2 (2 up, 0 down); PMID 25156364, 25193384
- HMGN1: ExTRI2 (2 up, 0 down); PMID 26566865
- HMOX1 (heme oxygenase 1): ExTRI2; PMID 22689023
- HOTAIR (HOX transcript antisense RNA): ExTRI2; PMID 33241756
- HOXC10: ExTRI2; PMID 35196497
- HP (haptoglobin): ExTRI2, TRRUST, TFactS, DoRothEA_A (10 up, 0 down); PMID 11331273, 16172914, 1718780, 19545490, 11027530, 14697342, 20155810, 21556775 and 2 more
- HPGDS: ExTRI2 (3 up, 1 down); PMID 12509401, 12941938, 15319326, 15155840
- HSD11B1: ExTRI2, TFactS, SIGNOR (10 up, 2 down); PMID 19088256, 23241228, 22662254, 24086653, 7207396, 23620165, 10906322
- HSD11B2: ExTRI2, GEREDB; PMID 18032797, 25133511
- HSD17B10: ExTRI2, GEREDB (3 up, 0 down); PMID 20638476
- HSD17B11: ExTRI2 (2 up, 0 down); PMID 21549806, 20638476
- HSD17B8: ExTRI2, HTRI, GEREDB (2 up, 0 down); PMID 18852215, 17583490, 20638476
- HSD3B1: ExTRI2; PMID 23831357
- HSP90AA1: ExTRI2 (2 up, 0 down); PMID 10440232, 9880553, 28289734
- HSP90AB1: ExTRI2 (3 up, 0 down); PMID 9461509, 10440232, 9880553
- HSPA1B (heat shock protein family A (Hsp70) member 1B): ExTRI2 (2 up, 0 down); PMID 29519617
- ICAM1: ExTRI2, TFactS, NTNU Curated (7 up, 2 down); PMID 9916895, 16899075, 9831247, 23098564, 18703796, 22742445
- ID1: ExTRI2 (3 up, 2 down); PMID 22116314, 12574125, 19633359, 9001238
- ID2: ExTRI2, TFactS (3 up, 0 down); PMID 15809228
- ID3: ExTRI2 (2 up, 0 down); PMID 30413755
- IFI27 (interferon alpha inducible protein 27): ExTRI2; PMID 17989362
- IFNGR1 (interferon gamma receptor 1): ExTRI2; PMID 36199584
- IGF1: ExTRI2, TFactS, GEREDB (15 up, 0 down); PMID 7708053, 15060147, 19056928, 25543525, 11825899, 10614631, 15051496, 35298717 and 3 more
- IGF2: ExTRI2, TFactS, GEREDB, DoRothEA_A (5 up, 0 down); PMID 7659086, 11165040, 21777668, 21270887, 12456789
- IGFBP1: ExTRI2, NTNU Curated (5 up, 0 down); PMID 24248464, 11116148, 11116147, 35358514, 29453285, 33232782, 23011923, 36419076
- IGFBP4: ExTRI2; PMID 24607812
- IGHMBP2: ExTRI2; PMID 31778772
- IGKV1D-22: ExTRI2; PMID 36681386
- IGKV2D-26 (immunoglobulin kappa variable 2D-26): ExTRI2; PMID 17596295
- IHH: ExTRI2 (6 up, 0 down); PMID 25105964
- IKBKB (inhibitor of nuclear factor kappa B kinase subunit beta): ExTRI2; PMID 28428115
- IL10: ExTRI2, TRRUST, TFactS, SIGNOR, CytReg, GEREDB, DoRothEA_A (29 up, 0 down); PMID 12493739, 12847250, 24715531, 16413748, 17525287, 28056086, 30446701, 28558034 and 9 more
- IL12B: ExTRI2, TFactS, CytReg, NTNU Curated, DoRothEA_A (5 up, 3 down); PMID 24012417, 11279072, 25804385, 11937564, 14976188, 30696656, 26109639, 15869883
- IL17A (interleukin 17A): ExTRI2 (2 up, 0 down); PMID 31413135
- IL17B (interleukin 17B): ExTRI2; PMID 34605942
- IL18 (interleukin 18): ExTRI2 (3 up, 0 down); PMID 34605942, 32971400
- IL18BP: ExTRI2, NTNU Curated (5 up, 0 down); PMID 22004899, 12482935, 30089853
- IL1A: ExTRI2, TFactS (2 up, 0 down); PMID 1380488, 24613204, 1730090, 11466389, 29866021
- IL1B: ExTRI2, TRRUST, TFactS, CytReg, NTNU Curated, DoRothEA_A (61 up, 3 down); PMID 17386941, 10383163, 10801783, 17283046, 9376596, 22074460, 12468538, 11801594 and 37 more
- IL1RN: ExTRI2, GEREDB (2 up, 0 down); PMID 11342635, 16553947
- IL20RA (interleukin 20 receptor subunit alpha): ExTRI2; PMID 36199584
- IL22RA2: ExTRI2; PMID 37211203
- IL23A: ExTRI2 (7 up, 1 down); PMID 22977257, 18636078, 28728847, 30696656, 28302135, 36400308
- IL24: ExTRI2, TRRUST, TFactS, CytReg, DoRothEA_A (2 up, 1 down); PMID 10942517, 28942243, 19535621
- IL36A: ExTRI2, CytReg (9 up, 0 down); PMID 26066982, 34697411
- IL4: ExTRI2, TRRUST, TFactS, CytReg, DoRothEA_A (17 up, 1 down); PMID 7594540, 15048722, 12516545, 19915002, 11009091, 16585579, 9442389, 11536160
- IL5: ExTRI2, TRRUST, TFactS, NTNU Curated, DoRothEA_A; PMID 10453008, 16922677, 11745390
- IL6: ExTRI2, TRRUST, TFactS, CytReg, NTNU Curated, DoRothEA_A (143 up, 25 down); PMID 10903137, 8725624, 11120852, 1730090, 7744784, 9648065, 20511231, 12706815 and 122 more
- IL7: ExTRI2; PMID 9207449
- IL9 (interleukin 9): ExTRI2 (2 up, 0 down); PMID 12832471
- INSR: ExTRI2, TRRUST, TFactS, DoRothEA_A (7 up, 0 down); PMID 8288055, 12665574, 17510394, 18310298
- IRAK1: ExTRI2; PMID 32276639
- IRAK3: ExTRI2 (2 up, 0 down); PMID 28011933
- IRF4: ExTRI2, TRRUST (4 up, 0 down); PMID 19717648, 28558034, 21389327
- IRF9: ExTRI2, GEREDB, NTNU Curated (8 up, 0 down); PMID 11004486, 11312260, 10777554
- IRS2: ExTRI2 (2 up, 0 down); PMID 12186946
- ISG15: ExTRI2; PMID 31428903, 14976045
- ISM1: ExTRI2; PMID 38047305
- ITGA2B: ExTRI2; PMID 33744198
- ITGA5: ExTRI2 (3 up, 0 down); PMID 17596295
- ITGAM: ExTRI2; PMID 20981511
- ITGAX: ExTRI2, NTNU Curated (2 up, 0 down); PMID 9360988
- IVL: ExTRI2; PMID 12692227
- JUN: ExTRI2 (3 up, 1 down); PMID 15368440, 28938016
- KDM4B: ExTRI2, NTNU Curated (3 up, 0 down); PMID 22722334
- KDM5A: ExTRI2 (2 up, 0 down); PMID 31061100
- KIAA1755: ExTRI2 (2 up, 0 down); PMID 26670206
- KISS1 (KiSS-1 metastasis suppressor): ExTRI2; PMID 27268078
- KITLG: ExTRI2; PMID 36861967
- KL: ExTRI2; PMID 31965641
- KLF10: ExTRI2 (2 up, 0 down); PMID 30026232
- KLF15: ExTRI2; PMID 15664998
- KLF5: ExTRI2, SIGNOR (2 up, 0 down); PMID 16054042, 26451280
- KLHDC7B: ExTRI2; PMID 34799565
- KLRC3: ExTRI2; PMID 17395694
- KRT1: ExTRI2; PMID 10490653
- KRT10: ExTRI2 (6 up, 0 down); PMID 10490653, 10588870, 23142730
- KRT15: ExTRI2, NTNU Curated (2 up, 0 down); PMID 15060141
- KRT6B: ExTRI2, NTNU Curated (2 up, 0 down); PMID 10887174
- LBP: ExTRI2, NTNU Curated (2 up, 0 down); PMID 9442384
- LCN2: ExTRI2, NTNU Curated (12 up, 1 down); PMID 17447895, 24149112, 23162623, 36426949, 35013251, 22851691, 21612443, 34642310 and 3 more
- LDLR (low density lipoprotein receptor): ExTRI2, HTRI, NTNU Curated (13 up, 1 down); PMID 16563127, 12235180, 12947119, 19804198, 10671569
- LEP: ExTRI2, GEREDB, NTNU Curated (6 up, 0 down); PMID 19056928, 12524424, 11259597, 19633359, 18486321, 26071405
- LEPR: ExTRI2 (2 up, 0 down); PMID 24256641
- LGALS4 (galectin 4): ExTRI2; PMID 11151091
- LGALS7: ExTRI2 (2 up, 0 down); PMID 24789216
- LGMN (legumain): ExTRI2 (3 up, 0 down); PMID 35353567, 37257680
- LIN28B: ExTRI2 (2 up, 0 down); PMID 31240246
- LINC00958: ExTRI2; PMID 36641130
- LINC01133: ExTRI2 (2 up, 0 down); PMID 38007473, 29458145
- LIPC: ExTRI2; PMID 18675312
- LPL: ExTRI2; PMID 15762841, 15572034
- LY96: ExTRI2 (3 up, 0 down); PMID 19632992
- LYPD3: ExTRI2, GEREDB (4 up, 0 down); PMID 17278103
- MAFB: ExTRI2; PMID 19440205
- MAOB: ExTRI2 (2 up, 0 down); PMID 32086435
- MAPT: ExTRI2; PMID 33880508
- MAT1A: ExTRI2, NTNU Curated (3 up, 0 down); PMID 18346930, 23439872
- MBP: ExTRI2, NTNU Curated (3 up, 0 down); PMID 10438731
- MC5R: ExTRI2, GEREDB (2 up, 0 down); PMID 20352127, 27819350
- MCL1: ExTRI2; PMID 27178741
- MCM3: ExTRI2, NTNU Curated; PMID 22722334
- MCPH1: ExTRI2; PMID 33966038
- MFGE8: ExTRI2, GEREDB (3 up, 0 down); PMID 18392683
- MIMT1: ExTRI2, NTNU Curated (7 up, 0 down); PMID 8491193, 8657104, 9343424, 10619021, 7684005
- MIR130A: ExTRI2; PMID 37554265
- MIR142: ExTRI2 (2 up, 1 down); PMID 20856265, 23509362
- MIR146B: ExTRI2 (2 up, 0 down); PMID 24589738
- MIR203B: ExTRI2; PMID 31327757
- MIR215: ExTRI2; PMID 35615585
- MIR223: ExTRI2; PMID 25867276
- MIR30E: ExTRI2; PMID 31334444
- MIR31: ExTRI2 (4 up, 0 down); PMID 21048943, 25229239
- MIR34A: ExTRI2; PMID 29197627
- MIR378A: ExTRI2; PMID 35257359
- MIR455: ExTRI2; PMID 24444604
- MIRLET7F1: ExTRI2; PMID 28921745
- MMP1: ExTRI2, TRRUST (12 up, 0 down); PMID 19723873, 16453302, 21344389, 17921324, 16714289, 22515524, 23342250
- MMP10: ExTRI2, GEREDB (3 up, 0 down); PMID 19723873, 23342250
- MMP11: ExTRI2; PMID 10993903
- MMP13: ExTRI2, HTRI, NTNU Curated (13 up, 0 down); PMID 19248099, 22095691, 9115242, 21917825, 32632701, 21344389, 27339399, 24344131
- MMP14: ExTRI2; PMID 23342250
- MMP2: ExTRI2 (2 up, 0 down); PMID 35643386, 30305575
- MMP3: ExTRI2, GEREDB (14 up, 0 down); PMID 19723873, 21917825, 27339399, 30969151, 29172775, 23342250
- MMP7: ExTRI2; PMID 29234409
- MMP8: ExTRI2; PMID 27011164
- MMP9: ExTRI2 (4 up, 0 down); PMID 35643386, 28257481, 27147263, 27011164, 30305575, 24285420
- MSTN: ExTRI2, NTNU Curated; PMID 21597337, 26136189
- MTHFD1: ExTRI2; PMID 23439872
- MYC: ExTRI2, GEREDB (3 up, 2 down); PMID 16585579, 32717031, 34930912, 16959612, 8631755
- NAMPT: ExTRI2 (4 up, 0 down); PMID 31791580
- NEAT1: ExTRI2 (7 up, 0 down); PMID 29111326, 33901013
- NFIL3: ExTRI2; PMID 29712774
- NFKBIZ: ExTRI2 (4 up, 0 down); PMID 35537286
- NLRP3: ExTRI2 (2 up, 1 down); PMID 37624173, 22902781, 33715208
- NNMT: ExTRI2; PMID 37217546
- NOS2: ExTRI2, NTNU Curated (47 up, 0 down); PMID 10229861, 14565925, 23085209, 10198420, 11834703, 19323834, 21539866, 15683721 and 24 more
- NOTCH3: ExTRI2 (2 up, 0 down); PMID 35137113, 33219226
- NOX1: ExTRI2; PMID 19850916
- NQO1 (NAD(P)H quinone dehydrogenase 1): ExTRI2 (3 up, 0 down); PMID 32526700
- NR4A1: ExTRI2, NTNU Curated (5 up, 0 down); PMID 18996961, 28514690, 33298871
- NRG1: ExTRI2; PMID 21047912
- NUMB: ExTRI2; PMID 31116627
- OGT (O-linked N-acetylglucosamine (GlcNAc) transferase): ExTRI2; PMID 30037904
- ONECUT1: ExTRI2; PMID 16440369
- OR5B21: ExTRI2; PMID 34917897, 8351190
- ORM1: ExTRI2, TFactS, NTNU Curated (14 up, 1 down); PMID 15661831, 9553145, 16095699, 9726249, 8441418, 8754826, 1382074, 9428795 and 3 more
- ORM2: ExTRI2 (3 up, 0 down); PMID 25965830, 24389491
- OSTN: ExTRI2 (4 up, 0 down); PMID 30964708
- OTC: ExTRI2; PMID 8288597
- OXTR: ExTRI2, TRRUST (9 up, 0 down); PMID 21734268, 16569740, 15494465
- P2RX7: ExTRI2; PMID 25403356
- P2RY2: ExTRI2 (3 up, 0 down); PMID 22742194
- P4HA2: ExTRI2; PMID 36906285
- PAX7: ExTRI2 (4 up, 0 down); PMID 27923399, 25878769, 25720496
- PCK1: ExTRI2, TFactS, NTNU Curated (10 up, 4 down); PMID 12560325, 10026211, 20797423, 10681569, 10224054, 8928898, 22136740, 35910380 and 4 more
- PCK2: ExTRI2, TRRUST, SIGNOR (15 up, 0 down); PMID 8093246, 9867832, 11553511, 11453665, 20797423, 22955269, 11116147, 11997389 and 1 more
- PCNA (proliferating cell nuclear antigen): ExTRI2; PMID 36766839
- PDE4D: ExTRI2; PMID 31042404
- PDGFB: ExTRI2; PMID 34341514
